Type: chemical
Organism: Homo sapiens

Targets:
- [this chemical] down-regulates ROCK1 by chemical inhibition. Other
- [this chemical] down-regulates ROCK2 by chemical inhibition. Other

Regulator: Y-27632
Identifier: CHEBI:75393